Target: WDR76
Organism: Homo sapiens
Identifier: Q9H967
Protein name: WD repeat-containing protein 76

Regulation collected from pathway and interaction resources:
E2F4 (Transcription factor E2F4) induces transcription of WDR76 [DoRothEA-A, HTRI, HTRIdb, PAZAR, DoRothEA confidence A; PMID 11799066, 17531812]
AR (Androgen receptor) regulates transcription of WDR76 [HTRIdb; PMID 20610535]

Intercellular roles and location: intracellular